Relations of Homo sapiens SRPK1 in Comparative Toxicogenomics Database, through Pathway Commons
This database curates links between chemicals and genes. Its gene-to-gene pairs are inferred by rule, often only because both genes are linked to the same chemical, so the cited papers may not show a direct effect.

SRPK1 changes the state of SRSF3 [PMID 23613995]; SRSF5 [PMID 23613995]; SRSF6 [PMID 23613995].
SRPK1 controls expression of SRSF1.
SRPK1 has its expression controlled by PIK3CA [PMID 20453058].
SRPK1 has its state changed by AQP7 [PMID 11972053, 32406909]; AQP9 [PMID 11972053, 19341753, 32406909]; AS3MT [PMID 28537708, 32406909]; CTSL [PMID 23968587, 32406909]; GSTO1 [PMID 16930657, 32406909]; OGA; PNP [PMID 12928150, 19248796, 32406909]; SLCO1B1 [PMID 16479312, 32406909].
SRPK1 is affected by 17beta-estradiol [PMID 22217510, 31614463]; 2,4,6-tribromophenol [PMID 31675489]; 2,4-dibromophenyl 2,4,6-tribromophenyl ether [PMID 31675489]; 2-methylcholine [PMID 21179406]; CGP 52608 [PMID 28238834]; Copper [PMID 20931265]; FR900359 [PMID 37730182]; Lactic Acid [PMID 30851411]; Resveratrol [PMID 18089832]; Selenium [PMID 19244175]; Vitamin E [PMID 19244175]; acrolein [PMID 32699268]; all-trans-retinoic acid [PMID 12875902]; alpha-pinene [PMID 32699268]; arsenite(3-) [PMID 32406909]; benzo[a]pyrene [PMID 24464499]; benzo[a]pyrene diol epoxide I [PMID 19150397, 26238291]; bisphenol A [PMID 29275510, 30816183, 32528016, 34947998, 37567409]; butyric acid [PMID 21555914]; cadmium atom [PMID 23369406]; cadmium dichloride [PMID 26472689]; caffeine [PMID 35688186]; calcitriol [PMID 12875902]; cisplatin [PMID 21157427]; enzyme inhibitor [PMID 23301498].
SRPK1 is affected by formaldehyde [PMID 23649840]; ivermectin [PMID 32959892]; lead(0) [PMID 28903495]; menadione [PMID 20044591]; norethisterone acetate [PMID 22217510]; oxaliplatin [PMID 16773204]; ozone [PMID 32699268]; protein kinase inhibitor [PMID 35568131]; ribonucleotide; sodium arsenite [PMID 30528433]; thiosemicarbazone [PMID 20931265]; volatile organic compound [PMID 32699268].
SRPK1 is in a complex with G3BP1; RORA.